# actin regulation adhesome
Organism: Homo sapiens
Source: Adhesome, functional category of intercellular communication
Parent category: intracellular intercellular related

Members (17):
1. ACTN1, ARPC2, CFL1, CORO1B, CORO2A, CTTN, ENAH, FLNA, KEAP1, LASP1, MACF1, MARCKS, MYH9, NEXN, PFN1, SVIL, VASP